Class: G protein-coupled receptor

Members:
- LGR4: LGR4 (leucine rich repeat containing G protein-coupled receptor 4)
- LGR5: LGR5 (leucine rich repeat containing G protein-coupled receptor 5)
- LGR6: LGR6 (leucine rich repeat containing G protein-coupled receptor 6)

Target family: LGR4, LGR5, LGR6